A human gene variant entry

## Variations
mutations; OmimVar: 603031

## Networks
TLR signaling (nt06517)

## Diseases
Legionellosis (H00311)
Melioidosis (H00317)

The variant described above: TLR5 mutation
KEGG variant 7100v1, Homo sapiens
Type: Loss of function
Gene: TLR5  toll-like receptor 5 precursor

## References
Hawn TR et al. A common dominant TLR5 stop codon polymorphism abolishes flagellin signaling and is associated with susceptibility to legionnaires' disease. J Exp Med 198:1563-72 (2003) doi:10.1084/jem.20031220
West TE et al. Impaired TLR5 functionality is associated with survival in melioidosis. J Immunol 190:3373-9 (2013) doi:10.4049/jimmunol.1202974
